Curated chemical-gene interactions, Comparative Toxicogenomics Database (part 5 of 12)
Organism: Homo sapiens

- the compound promotes the reaction [ESR1 protein binds to NRIP1 protein] (PMID 29389661)
- the compound promotes the reaction [ESR1 protein binds to PELP1 protein] (PMID 29389661)
- the compound promotes the reaction [ESR1 protein binds to PPARGC1A protein] (PMID 29389661)
- the compound promotes the reaction [ESR1 protein binds to PPARGC1B protein] (PMID 29389661)
- the compound results in increased activity of [ESR1 protein co-treated with ESR2 protein] (PMID 22507746)
- the compound results in increased phosphorylation of and results in decreased methylation of ESR1 protein (PMID 37315367)
- ESR1 protein affects the reaction [the compound results in increased expression of KDM2A protein] (PMID 37315367)
- ESR1 protein promotes the reaction [the compound results in decreased abundance of 5-hydroxymethylcytosine] (PMID 32105160)
- ESR1 protein promotes the reaction [the compound results in decreased expression of TET2 mRNA] (PMID 32105160)
- ESR1 protein promotes the reaction [the compound results in decreased expression of TET2 protein] (PMID 32105160)
- ESR1 protein promotes the reaction [the compound results in increased methylation of TET2 promoter] (PMID 32105160)
- Fulvestrant inhibits the reaction [the compound results in increased activity of ESR1 protein] (PMID 31388671)
- Fulvestrant inhibits the reaction [the compound results in increased expression of ESR1 protein] (PMID 36565802)
- [KDM2A protein co-treated with the compound] results in increased acetylation of ESR1 protein (PMID 37315367)
- [KDM2A protein co-treated with the compound] results in increased phosphorylation of and results in decreased methylation of ESR1 protein (PMID 37315367)
- the compound binds to and results in increased activity of ESR2 protein (PMID 27633901, 33049310)
- Fulvestrant inhibits the reaction [the compound results in increased expression of ESR2 protein] (PMID 36565802, 38301581)
- pyrazolanthrone inhibits the reaction [the compound results in increased phosphorylation of ESR2 protein] (PMID 38301581)
- the compound inhibits the reaction [bisphenol A binds to ESRRG protein] (PMID 31195007)
- [the compound co-treated with Fulvestrant] results in increased methylation of ESYT2 gene (PMID 31601247)
- [INS protein co-treated with Dexamethasone co-treated with 1-Methyl-3-isobutylxanthine co-treated with Indomethacin co-treated with the compound] results in increased expression of ETV5 mRNA (PMID 28628672)
- [INS protein co-treated with Dexamethasone co-treated with 1-Methyl-3-isobutylxanthine co-treated with Indomethacin co-treated with the compound] results in decreased expression of EVA1A mRNA (PMID 28628672)
- [the compound co-treated with Fulvestrant] results in decreased methylation of EVA1B gene (PMID 31601247)
- [the compound co-treated with Fulvestrant] results in decreased methylation of EXO5 gene (PMID 31601247)
- [INS protein co-treated with Dexamethasone co-treated with 1-Methyl-3-isobutylxanthine co-treated with Indomethacin co-treated with the compound] results in decreased expression of EXOC3 mRNA (PMID 28628672)
- [INS protein co-treated with Dexamethasone co-treated with 1-Methyl-3-isobutylxanthine co-treated with Indomethacin co-treated with the compound] results in decreased expression of EXOC7 mRNA (PMID 28628672)
- [INS protein co-treated with Dexamethasone co-treated with 1-Methyl-3-isobutylxanthine co-treated with Indomethacin co-treated with the compound] results in increased expression of EXOC8 mRNA (PMID 28628672)
- [INS protein co-treated with Dexamethasone co-treated with 1-Methyl-3-isobutylxanthine co-treated with Indomethacin co-treated with the compound] results in decreased expression of F8A1 mRNA (PMID 28628672)
- [bisphenol A co-treated with bisphenol F co-treated with the compound] results in increased expression of FABP4 mRNA (PMID 35736896)
- [bisphenol A co-treated with bisphenol F co-treated with the compound] results in increased expression of FABP4 protein (PMID 35736896)
- [the compound co-treated with Dexamethasone co-treated with 1-Methyl-3-isobutylxanthine co-treated with INS protein] results in increased expression of FABP4 mRNA (PMID 33865937)
- [the compound co-treated with Dexamethasone co-treated with 1-Methyl-3-isobutylxanthine co-treated with INS protein] results in increased expression of FABP4 protein (PMID 33865937)
- Fulvestrant inhibits the reaction [the compound results in increased expression of FABP4 protein] (PMID 27003841)
- PPARG protein affects the reaction [the compound results in increased expression of FABP4 mRNA] (PMID 31778932)
- [the compound co-treated with Fulvestrant] results in increased methylation of FABP5 gene (PMID 31601247)
- [INS protein co-treated with Dexamethasone co-treated with 1-Methyl-3-isobutylxanthine co-treated with Indomethacin co-treated with the compound] results in increased expression of FADS3 mRNA (PMID 28628672)
- [the compound co-treated with Fulvestrant] results in increased methylation of FAM107A gene (PMID 31601247)
- [the compound co-treated with Fulvestrant] results in decreased methylation of FAM110B gene (PMID 31601247)
- [INS protein co-treated with Dexamethasone co-treated with 1-Methyl-3-isobutylxanthine co-treated with Indomethacin co-treated with the compound] results in decreased expression of FAM120A mRNA (PMID 28628672)
- [INS protein co-treated with Dexamethasone co-treated with 1-Methyl-3-isobutylxanthine co-treated with Indomethacin co-treated with the compound] results in decreased expression of FAM120B mRNA (PMID 28628672)
- [INS protein co-treated with Dexamethasone co-treated with 1-Methyl-3-isobutylxanthine co-treated with Indomethacin co-treated with the compound] results in decreased expression of FAM133B mRNA (PMID 28628672)
- [INS protein co-treated with Dexamethasone co-treated with 1-Methyl-3-isobutylxanthine co-treated with Indomethacin co-treated with the compound] results in increased expression of FAM162A mRNA (PMID 28628672)
- [INS protein co-treated with Dexamethasone co-treated with 1-Methyl-3-isobutylxanthine co-treated with Indomethacin co-treated with the compound] results in increased expression of FAM171A1 mRNA (PMID 28628672)
- [INS protein co-treated with Dexamethasone co-treated with 1-Methyl-3-isobutylxanthine co-treated with Indomethacin co-treated with the compound] results in increased expression of FAM76A mRNA (PMID 28628672)
- [INS protein co-treated with Dexamethasone co-treated with 1-Methyl-3-isobutylxanthine co-treated with Indomethacin co-treated with the compound] results in increased expression of FAM83H mRNA (PMID 28628672)
- [INS protein co-treated with Dexamethasone co-treated with 1-Methyl-3-isobutylxanthine co-treated with Indomethacin co-treated with the compound] results in decreased expression of FAM91A1 mRNA (PMID 28628672)
- [INS protein co-treated with Dexamethasone co-treated with 1-Methyl-3-isobutylxanthine co-treated with Indomethacin co-treated with the compound] results in decreased expression of FAN1 mRNA (PMID 28628672)
- [INS protein co-treated with Dexamethasone co-treated with 1-Methyl-3-isobutylxanthine co-treated with Indomethacin co-treated with the compound] results in decreased expression of FANCI mRNA (PMID 28628672)
- [INS protein co-treated with Dexamethasone co-treated with 1-Methyl-3-isobutylxanthine co-treated with Indomethacin co-treated with the compound] results in increased expression of FAP mRNA (PMID 28628672)
- [INS protein co-treated with Dexamethasone co-treated with 1-Methyl-3-isobutylxanthine co-treated with Indomethacin co-treated with the compound] results in decreased expression of FBXL15 mRNA (PMID 28628672)
- [the compound co-treated with Fulvestrant] results in decreased methylation of FBXO24 gene (PMID 31601247)
- [INS protein co-treated with Dexamethasone co-treated with 1-Methyl-3-isobutylxanthine co-treated with Indomethacin co-treated with the compound] results in decreased expression of FCGBP mRNA (PMID 28628672)
- [INS protein co-treated with Dexamethasone co-treated with 1-Methyl-3-isobutylxanthine co-treated with Indomethacin co-treated with the compound] results in increased expression of FEM1A mRNA (PMID 28628672)
- [INS protein co-treated with Dexamethasone co-treated with 1-Methyl-3-isobutylxanthine co-treated with Indomethacin co-treated with the compound] results in decreased expression of FGD4 mRNA (PMID 28628672)
- [the compound co-treated with Fulvestrant] results in increased methylation of FGF2 gene (PMID 31601247)
- [the compound co-treated with Fulvestrant] results in decreased methylation of FGFR1 gene (PMID 31601247)
- [INS protein co-treated with Dexamethasone co-treated with 1-Methyl-3-isobutylxanthine co-treated with Indomethacin co-treated with the compound] results in decreased expression of FGFR1 mRNA (PMID 28628672)
- [INS protein co-treated with Dexamethasone co-treated with 1-Methyl-3-isobutylxanthine co-treated with Indomethacin co-treated with the compound] results in increased expression of FGFR3 mRNA (PMID 28628672)
- [the compound co-treated with Fulvestrant] results in increased methylation of FHOD3 gene (PMID 31601247)
- [INS protein co-treated with Dexamethasone co-treated with 1-Methyl-3-isobutylxanthine co-treated with Indomethacin co-treated with the compound] results in decreased expression of FITM2 mRNA (PMID 28628672)
- [INS protein co-treated with Dexamethasone co-treated with 1-Methyl-3-isobutylxanthine co-treated with Indomethacin co-treated with the compound] results in decreased expression of FJX1 mRNA (PMID 28628672)
- [INS protein co-treated with Dexamethasone co-treated with 1-Methyl-3-isobutylxanthine co-treated with Indomethacin co-treated with the compound] results in decreased expression of FKBP5 mRNA (PMID 28628672)
- [INS protein co-treated with Dexamethasone co-treated with 1-Methyl-3-isobutylxanthine co-treated with Indomethacin co-treated with the compound] results in increased expression of FKBP9 mRNA (PMID 28628672)
- [INS protein co-treated with Dexamethasone co-treated with 1-Methyl-3-isobutylxanthine co-treated with Indomethacin co-treated with the compound] results in decreased expression of FLNB mRNA (PMID 28628672)
- [INS protein co-treated with Dexamethasone co-treated with 1-Methyl-3-isobutylxanthine co-treated with Indomethacin co-treated with the compound] results in increased expression of FLRT2 mRNA (PMID 28628672)
- [INS protein co-treated with Dexamethasone co-treated with 1-Methyl-3-isobutylxanthine co-treated with Indomethacin co-treated with the compound] results in increased expression of FMO4 mRNA (PMID 28628672)
- [INS protein co-treated with Dexamethasone co-treated with 1-Methyl-3-isobutylxanthine co-treated with Indomethacin co-treated with the compound] results in decreased expression of FNBP1 mRNA (PMID 28628672)
- [the compound co-treated with Fulvestrant] results in increased methylation of FNIP2 gene (PMID 31601247)
- [INS protein co-treated with Dexamethasone co-treated with 1-Methyl-3-isobutylxanthine co-treated with Indomethacin co-treated with the compound] results in increased expression of FOXN3-AS1 mRNA (PMID 28628672)
- [the compound co-treated with Fulvestrant] results in decreased methylation of FRMD3 gene (PMID 31601247)
- [INS protein co-treated with Dexamethasone co-treated with 1-Methyl-3-isobutylxanthine co-treated with Indomethacin co-treated with the compound] results in decreased expression of FRMD4A mRNA (PMID 28628672)
- [INS protein co-treated with Dexamethasone co-treated with 1-Methyl-3-isobutylxanthine co-treated with Indomethacin co-treated with the compound] results in decreased expression of FTSJ3 mRNA (PMID 28628672)
- [INS protein co-treated with Dexamethasone co-treated with 1-Methyl-3-isobutylxanthine co-treated with Indomethacin co-treated with the compound] results in increased expression of FUBP1 mRNA (PMID 28628672)
- [INS protein co-treated with Dexamethasone co-treated with 1-Methyl-3-isobutylxanthine co-treated with Indomethacin co-treated with the compound] results in increased expression of FUT8 mRNA (PMID 28628672)
- [INS protein co-treated with Dexamethasone co-treated with 1-Methyl-3-isobutylxanthine co-treated with Indomethacin co-treated with the compound] results in increased expression of FXN mRNA (PMID 28628672)
- [INS protein co-treated with Dexamethasone co-treated with 1-Methyl-3-isobutylxanthine co-treated with Indomethacin co-treated with the compound] results in increased expression of FZD1 mRNA (PMID 28628672)
- [INS protein co-treated with Dexamethasone co-treated with 1-Methyl-3-isobutylxanthine co-treated with Indomethacin co-treated with the compound] results in decreased expression of FZD2 mRNA (PMID 28628672)
- [the compound co-treated with Fulvestrant] results in increased methylation of GAB2 gene (PMID 31601247)
- [INS protein co-treated with Dexamethasone co-treated with 1-Methyl-3-isobutylxanthine co-treated with Indomethacin co-treated with the compound] results in increased expression of GABARAP mRNA (PMID 28628672)
- [the compound co-treated with Fulvestrant] results in increased methylation of GABRA5 gene (PMID 31601247)
- [INS protein co-treated with Dexamethasone co-treated with 1-Methyl-3-isobutylxanthine co-treated with Indomethacin co-treated with the compound] results in decreased expression of GABRE mRNA (PMID 28628672)
- [the compound co-treated with Fulvestrant] results in increased methylation of GABRG3 gene (PMID 31601247)
- [the compound co-treated with Fulvestrant] results in decreased methylation of GABRR3 gene (PMID 31601247)
- [INS protein co-treated with Dexamethasone co-treated with 1-Methyl-3-isobutylxanthine co-treated with Indomethacin co-treated with the compound] results in decreased expression of GAK mRNA (PMID 28628672)
- [the compound co-treated with Fulvestrant] results in increased methylation of GALNT9 gene (PMID 31601247)
- [the compound co-treated with Fulvestrant] results in increased methylation of GALR1 gene (PMID 31601247)
- [the compound co-treated with Fulvestrant] results in decreased methylation of GCFC2 gene (PMID 31601247)
- [the compound co-treated with cylindrospermopsin] results in increased expression of GCLC mRNA (PMID 32244372)
- [the compound co-treated with Fulvestrant] results in increased methylation of GCSAML gene (PMID 31601247)
- [the compound co-treated with Fulvestrant] results in increased methylation of GDAP2 gene (PMID 31601247)
- [INS protein co-treated with Dexamethasone co-treated with 1-Methyl-3-isobutylxanthine co-treated with Indomethacin co-treated with the compound] results in increased expression of GDF15 mRNA (PMID 28628672)
- [INS protein co-treated with Dexamethasone co-treated with 1-Methyl-3-isobutylxanthine co-treated with Indomethacin co-treated with the compound] results in increased expression of GEM mRNA (PMID 28628672)
- [INS protein co-treated with Dexamethasone co-treated with 1-Methyl-3-isobutylxanthine co-treated with Indomethacin co-treated with the compound] results in decreased expression of GEMIN5 mRNA (PMID 28628672)
- [INS protein co-treated with Dexamethasone co-treated with 1-Methyl-3-isobutylxanthine co-treated with Indomethacin co-treated with the compound] results in increased expression of GEMIN8 mRNA (PMID 28628672)
- [INS protein co-treated with Dexamethasone co-treated with 1-Methyl-3-isobutylxanthine co-treated with Indomethacin co-treated with the compound] results in decreased expression of GFPT2 mRNA (PMID 28628672)
- [INS protein co-treated with Dexamethasone co-treated with 1-Methyl-3-isobutylxanthine co-treated with Indomethacin co-treated with the compound] results in decreased expression of GGA1 mRNA (PMID 28628672)
- [the compound co-treated with Fulvestrant] results in increased methylation of GGT7 gene (PMID 31601247)
- [INS protein co-treated with Dexamethasone co-treated with 1-Methyl-3-isobutylxanthine co-treated with Indomethacin co-treated with the compound] results in decreased expression of GGT7 mRNA (PMID 28628672)
- [INS protein co-treated with Dexamethasone co-treated with 1-Methyl-3-isobutylxanthine co-treated with Indomethacin co-treated with the compound] results in increased expression of GHDC mRNA (PMID 28628672)
- [INS protein co-treated with Dexamethasone co-treated with 1-Methyl-3-isobutylxanthine co-treated with Indomethacin co-treated with the compound] results in increased expression of GK mRNA (PMID 28628672)
- [INS protein co-treated with Dexamethasone co-treated with 1-Methyl-3-isobutylxanthine co-treated with Indomethacin co-treated with the compound] results in increased expression of GKAP1 mRNA (PMID 28628672)
- [the compound co-treated with Fulvestrant] results in decreased methylation of GLIS2 gene (PMID 31601247)
- [INS protein co-treated with Dexamethasone co-treated with 1-Methyl-3-isobutylxanthine co-treated with Indomethacin co-treated with the compound] results in increased expression of GLOD4 mRNA (PMID 28628672)
- [INS protein co-treated with Dexamethasone co-treated with 1-Methyl-3-isobutylxanthine co-treated with Indomethacin co-treated with the compound] results in decreased expression of GMPPB mRNA (PMID 28628672)
- [INS protein co-treated with Dexamethasone co-treated with 1-Methyl-3-isobutylxanthine co-treated with Indomethacin co-treated with the compound] results in decreased expression of GNB1L mRNA (PMID 28628672)
- [the compound co-treated with Fulvestrant] results in increased methylation of GNG2 gene (PMID 31601247)
- [INS protein co-treated with Dexamethasone co-treated with 1-Methyl-3-isobutylxanthine co-treated with Indomethacin co-treated with the compound] results in increased expression of GNG5 mRNA (PMID 28628672)
- [INS protein co-treated with Dexamethasone co-treated with 1-Methyl-3-isobutylxanthine co-treated with Indomethacin co-treated with the compound] results in decreased expression of GNL3L mRNA (PMID 28628672)
- [INS protein co-treated with Dexamethasone co-treated with 1-Methyl-3-isobutylxanthine co-treated with Indomethacin co-treated with the compound] results in decreased expression of GOLGA2P2Y mRNA (PMID 28628672)
- [INS protein co-treated with Dexamethasone co-treated with 1-Methyl-3-isobutylxanthine co-treated with Indomethacin co-treated with the compound] results in decreased expression of GOLGA2P5 mRNA (PMID 28628672)
- [INS protein co-treated with Dexamethasone co-treated with 1-Methyl-3-isobutylxanthine co-treated with Indomethacin co-treated with the compound] results in decreased expression of GOLGA6L5P mRNA (PMID 28628672)
- [INS protein co-treated with Dexamethasone co-treated with 1-Methyl-3-isobutylxanthine co-treated with Indomethacin co-treated with the compound] results in decreased expression of GOLGA6L9 mRNA (PMID 28628672)
- [INS protein co-treated with Dexamethasone co-treated with 1-Methyl-3-isobutylxanthine co-treated with Indomethacin co-treated with the compound] results in decreased expression of GOLGA8EP mRNA (PMID 28628672)
- [INS protein co-treated with Dexamethasone co-treated with 1-Methyl-3-isobutylxanthine co-treated with Indomethacin co-treated with the compound] results in decreased expression of GOLGA8IP mRNA (PMID 28628672)
- [INS protein co-treated with Dexamethasone co-treated with 1-Methyl-3-isobutylxanthine co-treated with Indomethacin co-treated with the compound] results in decreased expression of GPALPP1 mRNA (PMID 28628672)
- [INS protein co-treated with Dexamethasone co-treated with 1-Methyl-3-isobutylxanthine co-treated with Indomethacin co-treated with the compound] results in decreased expression of GPATCH11 mRNA (PMID 28628672)
- [INS protein co-treated with Dexamethasone co-treated with 1-Methyl-3-isobutylxanthine co-treated with Indomethacin co-treated with the compound] results in increased expression of GPATCH8 mRNA (PMID 28628672)
- [the compound co-treated with Fulvestrant] results in decreased methylation of GPHN gene (PMID 31601247)
- [INS protein co-treated with Dexamethasone co-treated with 1-Methyl-3-isobutylxanthine co-treated with Indomethacin co-treated with the compound] results in increased expression of GPNMB mRNA (PMID 28628672)
- [INS protein co-treated with Dexamethasone co-treated with 1-Methyl-3-isobutylxanthine co-treated with Indomethacin co-treated with the compound] results in decreased expression of GPR135 mRNA (PMID 28628672)
- [the compound co-treated with Fulvestrant] results in decreased methylation of GPR158 gene (PMID 31601247)
- [the compound co-treated with Fulvestrant] results in decreased methylation of GRB10 gene (PMID 31601247)
- Fulvestrant inhibits the reaction [the compound results in increased expression of GREB1 mRNA] (PMID 29389661)
- [the compound co-treated with Fulvestrant] results in increased methylation of GRIK2 gene (PMID 31601247)
- [the compound co-treated with Fulvestrant] results in increased methylation of GRK5 gene (PMID 31601247)
- [INS protein co-treated with Dexamethasone co-treated with 1-Methyl-3-isobutylxanthine co-treated with Indomethacin co-treated with the compound] results in increased expression of GRK5 mRNA (PMID 28628672)
- [the compound co-treated with Fulvestrant] results in decreased methylation of GRP gene (PMID 31601247)
- [the compound co-treated with Fulvestrant] results in decreased methylation of GSG1L gene (PMID 31601247)
- [INS protein co-treated with Dexamethasone co-treated with 1-Methyl-3-isobutylxanthine co-treated with Indomethacin co-treated with the compound] results in increased expression of GUCA2B mRNA (PMID 28628672)
- [INS protein co-treated with Dexamethasone co-treated with 1-Methyl-3-isobutylxanthine co-treated with Indomethacin co-treated with the compound] results in increased expression of GUCD1 mRNA (PMID 28628672)
- [INS protein co-treated with Dexamethasone co-treated with 1-Methyl-3-isobutylxanthine co-treated with Indomethacin co-treated with the compound] results in decreased expression of GUSBP11 mRNA (PMID 28628672)
- [INS protein co-treated with Dexamethasone co-treated with 1-Methyl-3-isobutylxanthine co-treated with Indomethacin co-treated with the compound] results in decreased expression of GUSBP14 mRNA (PMID 28628672)
- [INS protein co-treated with Dexamethasone co-treated with 1-Methyl-3-isobutylxanthine co-treated with Indomethacin co-treated with the compound] results in decreased expression of GUSBP4 mRNA (PMID 28628672)
- [INS protein co-treated with Dexamethasone co-treated with 1-Methyl-3-isobutylxanthine co-treated with Indomethacin co-treated with the compound] results in decreased expression of GXYLT1 mRNA (PMID 28628672)
- [the compound co-treated with Fulvestrant] results in decreased methylation of GXYLT2 gene (PMID 31601247)
- [the compound co-treated with cylindrospermopsin] results in increased expression of H2AX protein (PMID 32244372)
- [INS protein co-treated with Dexamethasone co-treated with 1-Methyl-3-isobutylxanthine co-treated with Indomethacin co-treated with the compound] results in increased expression of H4C11 mRNA (PMID 28628672)
- [INS protein co-treated with Dexamethasone co-treated with 1-Methyl-3-isobutylxanthine co-treated with Indomethacin co-treated with the compound] results in increased expression of H4C8 mRNA (PMID 28628672)
- [INS protein co-treated with Dexamethasone co-treated with 1-Methyl-3-isobutylxanthine co-treated with Indomethacin co-treated with the compound] results in decreased expression of HAS1 mRNA (PMID 28628672)
- [INS protein co-treated with Dexamethasone co-treated with 1-Methyl-3-isobutylxanthine co-treated with Indomethacin co-treated with the compound] results in increased expression of HAT1 mRNA (PMID 28628672)
- [INS protein co-treated with Dexamethasone co-treated with 1-Methyl-3-isobutylxanthine co-treated with Indomethacin co-treated with the compound] results in decreased expression of HDAC10 mRNA (PMID 28628672)
- [INS protein co-treated with Dexamethasone co-treated with 1-Methyl-3-isobutylxanthine co-treated with Indomethacin co-treated with the compound] results in decreased expression of HDAC7 mRNA (PMID 28628672)
- [INS protein co-treated with Dexamethasone co-treated with 1-Methyl-3-isobutylxanthine co-treated with Indomethacin co-treated with the compound] results in decreased expression of HDAC8 mRNA (PMID 28628672)
- [INS protein co-treated with Dexamethasone co-treated with 1-Methyl-3-isobutylxanthine co-treated with Indomethacin co-treated with the compound] results in increased expression of HDDC3 mRNA (PMID 28628672)
- [INS protein co-treated with Dexamethasone co-treated with 1-Methyl-3-isobutylxanthine co-treated with Indomethacin co-treated with the compound] results in decreased expression of HECTD4 mRNA (PMID 28628672)
- [the compound co-treated with Fulvestrant] results in increased methylation of HEPACAM gene (PMID 31601247)
- [INS protein co-treated with Dexamethasone co-treated with 1-Methyl-3-isobutylxanthine co-treated with Indomethacin co-treated with the compound] results in decreased expression of HERC2P2 mRNA (PMID 28628672)
- [INS protein co-treated with Dexamethasone co-treated with 1-Methyl-3-isobutylxanthine co-treated with Indomethacin co-treated with the compound] results in increased expression of HEXB mRNA (PMID 28628672)
- [INS protein co-treated with Dexamethasone co-treated with 1-Methyl-3-isobutylxanthine co-treated with Indomethacin co-treated with the compound] results in increased expression of HILPDA mRNA (PMID 28628672)
- [INS protein co-treated with Dexamethasone co-treated with 1-Methyl-3-isobutylxanthine co-treated with Indomethacin co-treated with the compound] results in increased expression of HINFP mRNA (PMID 28628672)
- [INS protein co-treated with Dexamethasone co-treated with 1-Methyl-3-isobutylxanthine co-treated with Indomethacin co-treated with the compound] results in decreased expression of HIP1R mRNA (PMID 28628672)
- [INS protein co-treated with Dexamethasone co-treated with 1-Methyl-3-isobutylxanthine co-treated with Indomethacin co-treated with the compound] results in decreased expression of HIPK2 mRNA (PMID 28628672)
- [INS protein co-treated with Dexamethasone co-treated with 1-Methyl-3-isobutylxanthine co-treated with Indomethacin co-treated with the compound] results in decreased expression of HIRA mRNA (PMID 28628672)
- [INS protein co-treated with Dexamethasone co-treated with 1-Methyl-3-isobutylxanthine co-treated with Indomethacin co-treated with the compound] results in decreased expression of HIVEP3 mRNA (PMID 28628672)
- [the compound co-treated with Fulvestrant] results in decreased methylation of HLA-DOA gene (PMID 31601247)
- [INS protein co-treated with Dexamethasone co-treated with 1-Methyl-3-isobutylxanthine co-treated with Indomethacin co-treated with the compound] results in increased expression of HLX mRNA (PMID 28628672)
- [INS protein co-treated with Dexamethasone co-treated with 1-Methyl-3-isobutylxanthine co-treated with Indomethacin co-treated with the compound] results in decreased expression of HM13 mRNA (PMID 28628672)
- [INS protein co-treated with Dexamethasone co-treated with 1-Methyl-3-isobutylxanthine co-treated with Indomethacin co-treated with the compound] results in decreased expression of HMBS mRNA (PMID 28628672)
- [INS protein co-treated with Dexamethasone co-treated with 1-Methyl-3-isobutylxanthine co-treated with Indomethacin co-treated with the compound] results in decreased expression of HMGA1 mRNA (PMID 28628672)
- [INS protein co-treated with Dexamethasone co-treated with 1-Methyl-3-isobutylxanthine co-treated with Indomethacin co-treated with the compound] results in decreased expression of HMGA2 mRNA (PMID 28628672)
- [INS protein co-treated with Dexamethasone co-treated with 1-Methyl-3-isobutylxanthine co-treated with Indomethacin co-treated with the compound] results in decreased expression of HMGB1P1 mRNA (PMID 28628672)
- [INS protein co-treated with Dexamethasone co-treated with 1-Methyl-3-isobutylxanthine co-treated with Indomethacin co-treated with the compound] results in increased expression of HMGB2 mRNA (PMID 28628672)
- [the compound co-treated with Fulvestrant] results in decreased methylation of HMGCS1 gene (PMID 31601247)
- [INS protein co-treated with Dexamethasone co-treated with 1-Methyl-3-isobutylxanthine co-treated with Indomethacin co-treated with the compound] results in increased expression of HMGCS1 mRNA (PMID 28628672)

Compound: bisphenol S (MeSH C543008)
